SNAP29: pathway-derived functional interactions
Reactome functional interaction network. Organism: Homo sapiens.

- SNAP29 is acted on by [expression control] E2F4.
- SNAP29 is functionally linked, without direction, to [same complex, shared input] COG1, COG2, COG3, COG4, COG5, COG6, COG7, COG8.